Relations of Homo sapiens TRAPPC14 in Comparative Toxicogenomics Database, through Pathway Commons

TRAPPC14 is affected by FR900359 [PMID 37730182]; Licochalcone B [PMID 33647349]; N(alpha)-methyl-L-tryptophan [PMID 31054353]; Selenium [PMID 19244175]; caffeine [PMID 35688186]; cyclosporin A [PMID 25562108]; doxorubicin [PMID 29803840]; testosterone [PMID 33359661]; valproic acid [PMID 29154799].